Organism: Homo sapiens

Regulation collected from pathway and interaction resources:
1. Signalling regulators without a cited paper, each activates [this gene product]: HGF, IL10, IL6, IRF6, TGFB1, TNF [Wang]; IL1A, IL1B [KEGG]
2. NFKB1 complex induces transcription of [this gene product] [CytReg, ExTRI, TRRUST; PMID 12423202, 16553947, 20032313, 9185517, 9949173]
3. NFKB1+NFKB2 complex induces transcription of [this gene product] [CytReg, ExTRI, TRRUST; PMID 12423202, 16553947, 20032313, 9185517, 9949173]
4. NFKB1+REL complex induces transcription of [this gene product] [CytReg, ExTRI, TRRUST; PMID 12423202, 16553947, 20032313, 9185517, 9949173]
5. NFKB1+RELA complex induces transcription of [this gene product] [CytReg, ExTRI, TRRUST; PMID 12423202, 16553947, 20032313, 9185517, 9949173]
6. NFKB1+RELB complex induces transcription of [this gene product] [CytReg, ExTRI, TRRUST; PMID 12423202, 16553947, 20032313, 9185517, 9949173]
7. NFKB2 complex induces transcription of [this gene product] [CytReg, ExTRI, TRRUST; PMID 12423202, 16553947, 20032313, 9185517, 9949173]
8. NFKB2+REL complex induces transcription of [this gene product] [CytReg, ExTRI, TRRUST; PMID 12423202, 16553947, 20032313, 9185517, 9949173]
9. NFKB2+RELA complex induces transcription of [this gene product] [CytReg, ExTRI, TRRUST; PMID 12423202, 16553947, 20032313, 9185517, 9949173]
10. NFKB2+RELB complex induces transcription of [this gene product] [CytReg, ExTRI, TRRUST; PMID 12423202, 16553947, 20032313, 9185517, 9949173]
11. REL complex induces transcription of [this gene product] [CytReg, ExTRI, TRRUST; PMID 12423202, 16553947, 20032313, 9185517, 9949173]
12. RELA complex induces transcription of [this gene product] [CytReg, ExTRI, TRRUST; PMID 12423202, 16553947, 20032313, 9185517, 9949173]
13. RELA+RELB complex induces transcription of [this gene product] [CytReg, ExTRI, TRRUST; PMID 12423202, 16553947, 20032313, 9185517, 9949173]
14. RELB complex induces transcription of [this gene product] [CytReg, ExTRI, TRRUST; PMID 12423202, 16553947, 20032313, 9185517, 9949173]
15. REL+RELA complex induces transcription of [this gene product] [CytReg, ExTRI, TRRUST; PMID 12423202, 16553947, 20032313, 9185517, 9949173]
16. REL+RELB complex induces transcription of [this gene product] [CytReg, ExTRI, TRRUST; PMID 12423202, 16553947, 20032313, 9185517, 9949173]
17. RELA (Transcription factor p65) induces transcription of [this gene product] [CytReg, ExTRI, TRRUST, DoRothEA confidence D; PMID 12423202, 16553947, 20032313, 9185517]
18. SPI1 (Transcription factor PU.1) induces transcription of [this gene product] [ARACNe-GTEx, CytReg, ENCODE-distal, ExTRI, RegNetwork, TFactS, TRED, DoRothEA confidence D; PMID 12423202, 20032313, 9727052]
19. STAT3 (Signal transducer and activator of transcription 3) induces transcription of [this gene product] [CytReg, ExTRI, GEREDB, NTNU.Curated, SIGNOR, TRRUST, DoRothEA confidence D; PMID 12051696, 15218058, 20032313]
20. NFKB1 (Nuclear factor NF-kappa-B p105 subunit) induces transcription of [this gene product] [CytReg, ENCODE-distal, ExTRI, RegNetwork, TRED, TRRUST, DoRothEA confidence A; PMID 12423202, 20032313]
21. PPARA (Peroxisome proliferator-activated receptor alpha) induces transcription of [this gene product] [CytReg, GEREDB; PMID 16572457, 17321000]
22. STAT6 (Signal transducer and activator of transcription 6) induces transcription of [this gene product] [CytReg, ExTRI, GEREDB; PMID 18342537, 8757327]
23. ATF2 (Cyclic AMP-dependent transcription factor ATF-2) induces transcription of [this gene product] [CytReg; PMID 11933077]
24. CEBPG (CCAAT/enhancer-binding protein gamma) induces transcription of [this gene product] [ExTRI, NTNU.Curated; PMID 9185517]
25. FOS (Protein c-Fos) induces transcription of [this gene product] [CytReg, ENCODE-distal, PAZAR, DoRothEA confidence D; PMID 11933077]
26. FOSB+JUN complex induces transcription of [this gene product] [CytReg, ExTRI; PMID 11933077]
27. FOSB+JUNB complex induces transcription of [this gene product] [CytReg, ExTRI; PMID 11933077]
28. FOSB+JUND complex induces transcription of [this gene product] [CytReg, ExTRI; PMID 11933077]
29. FOSL1+JUN complex induces transcription of [this gene product] [CytReg, ExTRI; PMID 11933077]
30. FOSL1+JUNB complex induces transcription of [this gene product] [CytReg, ExTRI; PMID 11933077]
31. FOSL1+JUND complex induces transcription of [this gene product] [CytReg, ExTRI; PMID 11933077]
32. FOSL2+JUN complex induces transcription of [this gene product] [CytReg, ExTRI; PMID 11933077]
33. FOSL2+JUNB complex induces transcription of [this gene product] [CytReg, ExTRI; PMID 11933077]
34. FOSL2+JUND complex induces transcription of [this gene product] [CytReg, ExTRI; PMID 11933077]
35. FOS+JUN complex induces transcription of [this gene product] [CytReg, ExTRI; PMID 11933077]
36. FOS+JUNB complex induces transcription of [this gene product] [CytReg, ExTRI; PMID 11933077]
37. FOS+JUND complex induces transcription of [this gene product] [CytReg, ExTRI; PMID 11933077]
38. JUN complex induces transcription of [this gene product] [CytReg, ExTRI; PMID 11933077]
39. JUN (Transcription factor Jun) induces transcription of [this gene product] [CytReg, ENCODE-distal; PMID 11933077]
40. JUNB complex induces transcription of [this gene product] [CytReg, ExTRI; PMID 11933077]
41. JUNB+JUND complex induces transcription of [this gene product] [CytReg, ExTRI; PMID 11933077]
42. JUND complex induces transcription of [this gene product] [CytReg, ExTRI; PMID 11933077]
43. JUN+JUNB complex induces transcription of [this gene product] [CytReg, ExTRI; PMID 11933077]
44. JUN+JUND complex induces transcription of [this gene product] [CytReg, ExTRI; PMID 11933077]
45. MEF2A (Myocyte-specific enhancer factor 2A) induces transcription of [this gene product] [CytReg, ENCODE-distal; PMID 21454555]
46. NFATC1 (Nuclear factor of activated T-cells, cytoplasmic 1) induces transcription of [this gene product] [CytReg; PMID 16553947]
47. NFE2L2 (Nuclear factor erythroid 2-related factor 2) induces transcription of [this gene product] [Pavlidis2021; PMID 21454555]
48. NR5A2 (Nuclear receptor subfamily 5 group A member 2) induces transcription of [this gene product] [ExTRI, NTNU.Curated; PMID 17158876]
49. NRF1 (Nuclear respiratory factor 1) induces transcription of [this gene product] [CytReg; PMID 21454555]
50. hsa-miR-125b targets the mRNA of [this gene product] [miRecords; PMID 18056640]
51. Small molecules without a cited paper, each acts on [this gene product]: 126941 [CancerDrugsDB]
52. Binding partners, no direction known: [this gene product] [HINT, NetPath; PMID 15299459, 7867645, 7589429, 7878046]

Intercellular roles and location: extracellular, intracellular, ligand, ligand regulator, secreted
SIGNOR pathways: IL1 Signaling ; SARS-CoV CYTOKINE STORM
NetPath pathways: Interleukin-1 (IL-1)

Target: IL1RN
Identifier: P18510
Protein name: Interleukin-1 receptor antagonist protein